CGAS-STING pathway of cytosolic DNA sensing
STING modulators: Predictive significance in drug discovery. Xiangling Cui, et al. Eur J Med Chem. 2019 Nov 15;182:111591-111591. PMC7172983, F1

The cGAS-STING pathway of cytosolic DNA sensing. Cytosolic DNA binds to and activates cGAS, which catalyzes the synthesis of 2′3ʹ-cGAMP from ATP and GTP. 2′3ʹ-cGAMP binds to the ER adaptor STING, which traffics to the ER-Golgi intermediate compartment (ERGIC) and the Golgi apparatus. After the tansmembrane domain of STING is palmitoylated, then palmitoylated STING is clustered to produce oligmerization to recruit TBK1. TBK1 phosphorylates STING, which in turn recruits IRF3 for phosphorylation by TBK1. Phosphorylated IRF3 dimerizes and then enters the nucleus, where it functions with NF-kB to turn on the expression of type I interferons and other immunomodulatory molecules. Furthermore, the ERGIC, which contains cGAMP-bound STING, serves as a membrane source for LC3 recruitment and lipidation through a WIPI2-dependent mechanism. LC3-positive membranes target DNA and pathogens to autophagosomes, which are subsequently fused with lysosomes in a process that requires RAB7 GTPase.

Possible Homo sapiens genes, matched automatically to the figure's text: WIPI2, TYK2, JAK1, STAT1, STAT2, CGAS, TBK1, IRF3, ULK1, ATG9A, NLRC3
